Reaction: CO2 (MNXM13) + ethyl group (MNXM52769) = hn (MNXM162292) + Long-chain fatty acid (MNXM726858)
Not balanced or not checked.

The same reaction in each source database:
- KEGG: Long-chain fatty acid + hn <=> Long-chain alkane + CO2

Names: fatty acid carboxy-lyase (light-dependent, alkane-forming); fatty acid photodecarboxylase
EC numbers: 4.1.1.106 (fatty acid photodecarboxylase)
Source identifiers: KEGG R11915
MetaNetX MNXR163540
